SBML model, repository matthiaskoenig/sbmlutils: code_Fig3.ode

XPP model
This model was converted from XPP ode format to SBML using sbmlutils-0.1.5a6.
########################################################### # simulation code for Fig. 3; # # with "g_cl=0" (in line 135) also Fig. 4 can be produced # ########################################################### # t: time in [msec] # # v: membrane potential in [mV] # # n,h: gating variables in [1] # # n_ki: amount of potassium in the ICS in [fmol] # # n_cli: amount of chloride in the ICS in [fmol] # # vli: ICS volume in [um^3] # ######################################################
################################################## # rate equations used by solver # # factor 1000. converts from [x/msec] to [x/sec] # ################################################## v' = 1000. * V_DOT n' = 1000. * N_DOT h' = 1000. * H_DOT n_ki' = 1000. * N_KI_DOT n_cli' = 1000. * N_CLI_DOT vli' = 1000. * VLI_DOT
############################################ # initial conditions: normal resting state # ############################################ init v=-67. init n=0.070 init h=0.978 init n_ki=277.7 init n_cli=21.7 init vli=2160.
###################################################### # maximal pump rate drops from 6.8 to 0 after 50 sec # # unit: [umA/cm^2] # ###################################################### max_p = 6.8 * heav(50.-t)
####################################### # parameter to between volume models: # # s=0 -> derived volume model # # s=1 -> exponential volume model # ####################################### par s=0
######################################## # Hodgkin-Huxley like gating functions # # adiabatic value for "M" # ######################################## AN = 0.01 * (v + 34.0) / (1.0 - exp(-0.1 * (v + 34.0))) BN = 0.125 * exp(-(v + 44.0) / 80.0) AM = 0.1 * (v + 30.0) / (1.0 - exp(-0.1 * (v + 30.0))) BM = 4.0 * exp(-(v + 55.0) / 18.0) AH = 0.07 * exp(-(v + 44.0) / 20) BH = 1.0 / (1.0 + exp(-0.1 * (v + 14.0))) M = AM / (AM + BM)
##################################################################### # - resting state ion and impermeant particle amounts in [fmol] # # in the ICS (...i0) and the ECS (...e0) # # - "k,na,cl,imp" means potassium, sodium, chloride and impermeant # ##################################################################### n_ki0 = 277.7 n_ke0 = 2.8 n_nai0 = 54.6 n_nae0 = 91.3 n_cli0 = 21.7 n_cle0 = 89.8 n_impi = 318.0 n_impe = 40
############################################################################ # electroneutrality (first line) and mass conservation (second to fourth) # # conditions to compute ion amounts other than intracellular potassium and # # chloride # ############################################################################ n_nai = n_nai0 + n_ki0 - n_ki - n_cli0 + n_cli n_nae = n_nae0 + n_nai0 - n_nai n_ke = n_ke0 + n_ki0 - n_ki n_cle = n_cle0 + n_cli0 - n_cli
######################################################################## # ECS volume "vle" follows from conservation of total volume "vl_tot" # # units: [um^3] # ######################################################################## vl_tot = 2880. vle = vl_tot - vli
######################################## # ion concentrations in [mM]=[mMol/l] # ######################################## nai = n_nai / vli * 1000. nae = n_nae / vle * 1000. ki = n_ki / vli * 1000. ke = n_ke / vle * 1000. cli = n_cli / vli * 1000. cle = n_cle / vle * 1000.
################################################## # choice between two volume models: # # vli_inf0: equil. volume in derived model # # vli_inf1: equil. volume in exponential model # ###################################################### # n_i/e: total amount of particles in ICS/ECS # # p_i/e: total concentration of particles in ICS/ECS # ###################################################### n_i = n_nai + n_ki + n_cli + n_impi n_e = n_nae + n_ke + n_cle + n_impe vli_inf0 = vl_tot * n_i / (n_i + n_e)
vli0 = 2160. p_i = n_i / vli * 1000. p_e = n_e / vle * 1000. vli_inf1 = vli0 * (1.35 - 0.35*exp((p_e-p_i)/20.))
vli_inf = (1-s) * vli_inf0 + s * vli_inf1
##################### # Nernst potentials # ##################### EK = 26.64 * log(ke / ki) ENA = 26.64 * log(nae / nai) ECL =-26.64 * log(cle / cli)
############################################################################## # - different leak and gated currents "IION_l/g" in [umA/cm^2] # # - leak and gated conductances for each channel "gion_l/g" in [mS/cm^2] # # - Na/K-exchange pump current "IP" with maximal turnover rate "max_p" # ############################################################################## gna_l = 0.0175 gna_g = 100. gk_l = 0.05 gk_g = 40. par gcl_l=0.05
INA_l = gna_l * (v - ENA) INA_g = gna_g * M**3 * h * (v - ENA) IK_l = gk_l * (v - EK) IK_g = gk_g * n**4 * (v - EK) ICL_l = gcl_l * (v - ECL) IP = max_p / (1.0 + exp((25 - nai)/3.)) / (1. + exp(5.5 - ke))
##################################### # full sodium and potassium current # ##################################### INA = INA_l + INA_g + 3. * IP IK = IK_l + IK_g - 2. * IP
############################# # list of all changes rates # ##################################################################### # c: membrane capacitance in [uF/cm^2] # # conv: conversion from currents to fluxes in [fmol/msec*cm^2/uA] # # phi: gating timescale parameter in [1/msec] # # t_vl: timescale of volume dynamics in [msec] # ##################################################################### c = 1 conv = 9.55589e-5 phi = 3 t_vl = 250
V_DOT = -1. / c * (INA + IK + ICL_l) N_DOT = phi * (AN * (1 - n) - BN * n) H_DOT = phi * (AH * (1 - h) - BH * h) N_KI_DOT = -conv * IK N_CLI_DOT = conv * ICL_l VLI_DOT = 1. / t_vl * (vli_inf - vli)
#################################### # auxiliary variables for plotting # #################################### aux _ki = ki aux _ke = ke aux _nai = nai aux _nae = nae aux _cli = cli aux _cle = cle aux _EK = EK aux _ENA = ENA aux _ECL = ECL aux _vli = vli aux _vle = vle
############ # numerics # ############ @ meth=cvode @ dt=5e-4 @ maxstor=10000000, bounds=10000000 @ total=1000 @ bell=0
############################################# # plot options corresponding to Fig. 3a/b/c # ############################################# @ xhi=1000 @ nplot=4, yp1=v, yp2=_EK, yp3=_ENA, yp4=_ECL, ylo=-150, yhi=160 #@ nplot=2, yp1=_vli, yp2=_vle, ylo=0, yhi=2900 #@ nplot=6, yp1=_ki, yp2=_ke, yp3=_cli, yp4=_cle, yp5=_nai, yp6=_nae, ylo=0, yhi=150
done
This file has been produced by sbmlutils.
Copyright © 2017 Matthias Koenig
Redistribution and use of any part of this model, with or without modification, are permitted provided that the following conditions are met:
Redistributions of this SBML file must retain the above copyright notice, this list of conditions and the following disclaimer.
Redistributions in a different form must reproduce the above copyright notice, this list of conditions and the following disclaimer in the documentation and/or other materials provided with the distribution.


Rules and equations
- d(v)/dt = 1000 * v_dot
- d(n)/dt = 1000 * n_dot
- d(h)/dt = 1000 * h_dot
- d(n_ki)/dt = 1000 * n_ki_dot
- d(n_cli)/dt = 1000 * n_cli_dot
- d(vli)/dt = 1000 * vli_dot
- max_p = 6.8 * heav(50 - t)
- an = 0.01 * (v + 34) / (1 - exp((-0.1) * (v + 34)))
- bn = 0.125 * exp((-(v + 44)) / 80)
- am = 0.1 * (v + 30) / (1 - exp((-0.1) * (v + 30)))
- bm = 4 * exp((-(v + 55)) / 18)
- ah = 0.07 * exp((-(v + 44)) / 20)
- bh = 1 / (1 + exp((-0.1) * (v + 14)))
- m = am / (am + bm)
- n_ki0 = 277.7
- n_ke0 = 2.8
- n_nai0 = 54.6
- n_nae0 = 91.3
- n_cli0 = 21.7
- n_cle0 = 89.8
- n_impi = 318
- n_impe = 40
- n_nai = n_nai0 + n_ki0 - n_ki - n_cli0 + n_cli
- n_nae = n_nae0 + n_nai0 - n_nai
- n_ke = n_ke0 + n_ki0 - n_ki
- n_cle = n_cle0 + n_cli0 - n_cli
- vl_tot = 2880
- vle = vl_tot - vli
- nai = n_nai / vli * 1000
- nae = n_nae / vle * 1000
- ki = n_ki / vli * 1000
- ke = n_ke / vle * 1000
- cli = n_cli / vli * 1000
- cle = n_cle / vle * 1000
- n_i = n_nai + n_ki + n_cli + n_impi
- n_e = n_nae + n_ke + n_cle + n_impe
- vli_inf0 = vl_tot * n_i / (n_i + n_e)
- vli0 = 2160
- p_i = n_i / vli * 1000
- p_e = n_e / vle * 1000
- vli_inf1 = vli0 * (1.35 - 0.35 * exp((p_e - p_i) / 20))
- vli_inf = (1 - s) * vli_inf0 + s * vli_inf1
- ek = 26.64 * log10(ke / ki)
- ena = 26.64 * log10(nae / nai)
- ecl = (-26.64) * log10(cle / cli)
- gna_l = 0.0175
- gna_g = 100
- gk_l = 0.05
- gk_g = 40
- ina_l = gna_l * (v - ena)
- ina_g = gna_g * m^3 * h * (v - ena)
- ik_l = gk_l * (v - ek)
- ik_g = gk_g * n^4 * (v - ek)
- icl_l = gcl_l * (v - ecl)
- ip = max_p / (1 + exp((25 - nai) / 3)) / (1 + exp(5.5 - ke))
- ina = ina_l + ina_g + 3 * ip
- ik = ik_l + ik_g - 2 * ip
- c = 1
- conv = 9.55589e-05
- phi = 3
- t_vl = 250
- v_dot = (-1) / c * (ina + ik + icl_l)
- n_dot = phi * (an * (1 - n) - bn * n)
- h_dot = phi * (ah * (1 - h) - bh * h)
- n_ki_dot = (-conv) * ik
- n_cli_dot = conv * icl_l
- vli_dot = 1 / t_vl * (vli_inf - vli)
- _ki = ki
- _ke = ke
- _nai = nai
- _nae = nae
- _cli = cli
- _cle = cle
- _ek = ek
- _ena = ena
- _ecl = ecl
- _vli = vli
- _vle = vle
- t = time

Functions
- max(x, y) = {x if x > y; otherwise y}
- min(x, y) = {x if x < y; otherwise y}
- heav(x) = {0 if x < 0; 0.5 if x = 0; 1 if x > 0; otherwise 0}
- mod(x, y) = {x - y * ceiling(x / y) if x < 0 xor y < 0; otherwise x - y * floor(x / y)}

Parameters
v (v = -67.) = -67; n (n = 0.070) = 0.07; h (h = 0.978) = 0.978; n_ki (n_ki = 277.7) = 277.7; n_cli (n_cli = 21.7) = 21.7; vli (vli = 2160.) = 2160; s (s = 0) = 0; gcl_l (gcl_l = 0.05) = 0.05